Reaction: L-valine + glycine + L-arginine = Valyl-Arginyl-Glycine + 2 H2O
Mass and charge balanced.

The same reaction in each source database:
- BiGG: L-Arginine + Glycine + L-Valine = 2 H2O H2O + Valyl-Arginyl-Glycine
- VMH: 2 Water + Valyl-Arginyl-Glycine => Glycine + L-arginine + L-valine

Names: Metabolism (Formation/Degradation) of ValArgGly

Source identifiers: BiGG VALARGGLYr, VMH VALARGGLYr
MetaNetX MNXR163240
